Iridoids
Homo sapiens, Comparative Toxicogenomics Database, MeSH D039823

Effects on cell and tissue processes:
- Iridoids affects cellular senescence, in Fibroblasts, Cells, Cultured (PMID 23370395)
- Iridoids affects positive regulation of cAMP-dependent protein kinase activity, in Breast, Cell Line, Tumor (PMID 23370395)
- Iridoids affects response to endoplasmic reticulum stress, in Breast, Cell Line, Tumor (PMID 23370395)
- Iridoids affects response to unfolded protein, in Breast, Cell Line, Tumor (PMID 23370395)
- Iridoids affects signal transduction, in Breast, Cell Line, Tumor (PMID 23370395)
- Iridoids affects spermidine metabolic process, in Breast, Cell Line, Tumor (PMID 23370395)
